Enzyme: archaetidylserine synthase
EC 2.7.8.38
Class: Transferases > Transferring phosphorus-containing groups > Transferases for other substituted phosphate groups
Systematic name: CDP-2,3-bis-(O-geranylgeranyl)-sn-glycerol:L-serine 2,3-bis-(O-geranylgeranyl)-sn-glycerol phosphotransferase

Reaction:
* (1) CDP-2,3-bis-(O-geranylgeranyl)-sn-glycerol + L-serine = CMP + 2,3-bis-(O-geranylgeranyl)-sn-glycero-1-phospho-L-serine
* (2) CDP-2,3-bis-(O-phytanyl)-sn-glycerol + L-serine = CMP + 2,3-bis-(O-phytanyl)-sn-glycero-1-phospho-L-serine

Reactions in KEGG:
* CDP-2,3-bis-(O-geranylgeranyl)-sn-glycerol + L-Serine <=> CMP + 2,3-Bis-(O-geranylgeranyl)-sn-glycero-1-phospho-L-serine (R10255)
* CDP-2,3-bis-(O-phytanyl)-sn-glycerol + L-Serine <=> CMP + 2,3-Bis-(O-phytanyl)-sn-glycero-1-phospho-L-serine (R10441)

Substrates:
* CDP-2,3-bis-(O-geranylgeranyl)-sn-glycerol; L-serine; CDP-2,3-bis-(O-phytanyl)-sn-glycerol

Products:
* CMP; 2,3-bis-(O-geranylgeranyl)-sn-glycero-1-phospho-L-serine; 2,3-bis-(O-phytanyl)-sn-glycero-1-phospho-L-serine

Pathways:
* Glycerophospholipid metabolism (map00564)
* Biosynthesis of secondary metabolites (map01110)

Comment:
* Requires Mn2+. Isolated from the archaeon Methanothermobacter thermautotrophicus.

Orthologs:
* archaetidylserine synthase (pssA, K19665)

History:
* EC 2.7.8.38 created 2013, modified 2013

References:
* Morii H and Koga Y. CDP-2,3-Di-O-geranylgeranyl-sn-glycerol:L-serine O-archaetidyltransferase (archaetidylserine synthase) in the methanogenic archaeon Methanothermobacter thermautotrophicus. J Bacteriol 185:1181-9 (2003) PMID:12562787
